Curated chemical-gene interactions, Comparative Toxicogenomics Database
Organism: Canis lupus familiaris

Effects on cell and tissue processes:
- [Phentolamine results in increased abundance of the compound] which results in increased vasodilation, in Blood Vessels (PMID 6176798)

Compound: Catecholamines (MeSH D002395)
